Mir15b (MGI:MGI:2676842)
GO-CAM causal activity model. Organism: Mus musculus.

Annotated activities:
- Mir15b acts causally upstream of or within response to oxygen levels [direct assay: PMID 18723672]
- Mir15b acts causally upstream of or within cellular response to decreased oxygen levels [expression pattern: PMID 19147652]
- Mir15b acts causally upstream of or within cellular response to amino acid stimulus (occurs in liver) [direct assay: PMID 20548288]
- Mir15b acts causally upstream of or within ossification [direct assay: PMID 25751060]
- Mir15b acts causally upstream of or within response to bacterium [expression pattern: PMID 24205035]
Other statements:
- Mir15b (part of RISC complex) [direct assay: PMID 23185045]